Lipoic acid incorporation

Organism: Theileria annulata Ankara
Source: Library of Apicomplexan Metabolic Pathways (LAMP)

Enzymes:
- E2-subunit KADH; EC Number: 1.2.4.2; Gene id: TA05275
- Lipoate-protein ligase; EC Number: 2.7.7.63; Gene id: TA03985
- Lipoate-protein ligase; EC Number: 2.7.7.63; Gene id: TA09645

Lipoic acid is an essential cofactor of dehydrogenase enzymes, mainly the E2 subunit of pyruvate dehydrogenase, branched-chain keto-acid dehydrogenase and 2-oxoglutarate dehydrogenase complexes. Lipoic acid is an organic sulphur compound derived from the 8-carbon fatty acid, octanoic acid. In most eukaryotes, lipoic acid is synthesised in mitochondrion and it is consistent with the localisation of above mentioned three complexes in mitochondria. In apicomplexan parasites, pyruvate dehydrogenase complex is localised in the plastid organelle, apicoplast. The pyruvate dehydrogenase enzyme complex catalysing pyruvate oxidation is absent in Piroplasma species. In addition to the absence of the requirement for lipoic acid in apicoplast, the de novo fatty acid synthesis pathway which provides the precursor for lipoic acid synthesis is also absent in Piroplasma. The only mitochondrial dehydrogenase complex present in Piroplasma species is 2-oxoglutarate dehydrogenase of TCA cycle. The work by Crawford et al in Toxoplasma gondii demonstrated that apicoplast synthesises lipoic acid de novo, whereas mitochondria salvages it from host [1]. The identification of lipoic acid salvage enzyme in Piroplasma genomes suggests that the salvage pathway is present in these species.
